MNXR197734: S-adenosyl-L-methionine:precorrin-4 C20-methyltransferase

Reaction: S-adenosyl-L-homocysteine + precorrin-3A + H(+) = S-adenosyl-L-methionine + precorrin-2
Mass and charge balanced.
Compounds:
- S-adenosyl-L-homocysteine (MNXM1102167; chebi:57856), C14H20N6O5S, charge 0, SMILES NC1=NC=NC2=C1N=CN2[C@@H]1O[C@H](CSCC[C@H]([NH3+])C(=O)[O-])[C@@H](O)[C@H]1O
- precorrin-3A (MNXM1367099; chebi:58561), C43H43N4O16, charge -7, SMILES C/C1=C2/[NH2+]/C(=C\C3=N/C(=C\C4=C(CC(=O)[O-])C(CCC(=O)[O-])=C(CC5=C(CCC(=O)[O-])C(CC(=O)[O-])=C1N5)N4)[C@@H](CCC(=O)[O-])[C@]3(C)CC(=O)[O-])[C@@H](CCC(=O)[O-])[C@]2(C)CC(=O)[O-]
- H(+) (MNXM1; mnx:PROTON), H, charge 1, SMILES [H+]
- S-adenosyl-L-methionine (MNXM1363767; chebi:59789), C15H23N6O5S, charge 1, SMILES C[S+](CC[C@H]([NH3+])C(=O)[O-])C[C@H]1O[C@@H](N2C=NC3=C2N=CN=C3N)[C@H](O)[C@@H]1O
- precorrin-2 (MNXM1372006; chebi:58827), C42H41N4O16, charge -7, SMILES C[C@@]1(CC(=O)[O-])/C2=C/C3=C(CC(=O)[O-])C(CCC(=O)[O-])=C(CC4=C(CCC(=O)[O-])C(CC(=O)[O-])=C(/C=C5\[NH2+]/C(=C\C(=N2)[C@H]1CCC(=O)[O-])[C@@](C)(CC(=O)[O-])[C@@H]5CCC(=O)[O-])N4)N3
EC numbers: 2.1.1.130 (precorrin-2 C(20)-methyltransferase)

The same reaction in each source database:
- KEGG R03948 (S-adenosyl-L-methionine:precorrin-4 C20-methyltransferase): S-Adenosyl-L-methionine + Precorrin 2 <=> S-Adenosyl-L-homocysteine + Precorrin 3A + H+
- MetaCyc 2.1.1.130-RXN: S-adenosyl-L-methionine + precorrin-2 => H+ + S-adenosyl-L-homocysteine + precorrin-3A
- Rhea 16841: precorrin-2 + S-adenosyl-L-methionine = precorrin-3A + S-adenosyl-L-homocysteine + H(+)
